Reaction: 4-pyridoxolactone (MNXM1896) + H(+) (MNXM1) + NADPH (MNXM738702) = pyridoxal (MNXM311) + NADP(+) (MNXM5)
Mass and charge balanced.
Compounds:
- 4-pyridoxolactone (MNXM1896; chebi:16871), C8H7NO3, charge 0, SMILES CC1=C(O)C2=C(C=N1)COC2=O
- H(+) (MNXM1; mnx:PROTON), H, charge 1, SMILES [H+]
- NADPH (MNXM738702; chebi:57783), C21H26N7O17P3, charge -4, SMILES NC(=O)C1=CN([C@@H]2O[C@H](COP(=O)([O-])OP(=O)([O-])OC[C@H]3O[C@@H](N4C=NC5=C4N=CN=C5N)[C@H](OP(=O)([O-])[O-])[C@@H]3O)[C@@H](O)[C@H]2O)C=CC1
- pyridoxal (MNXM311; chebi:17310), C8H9NO3, charge 0, SMILES CC1=C(O)C(C=O)=C(CO)C=N1
- NADP(+) (MNXM5; chebi:58349), C21H25N7O17P3, charge -3, SMILES NC(=O)C1=CC=C[N+]([C@@H]2O[C@H](COP(=O)([O-])OP(=O)([O-])OC[C@H]3O[C@@H](N4C=NC5=C4N=CN=C5N)[C@H](OP(=O)([O-])[O-])[C@@H]3O)[C@@H](O)[C@H]2O)=C1

The same reaction in each source database:
- SABIO-RK: NADP+ + Pyridoxal = H+ + NADPH + 4-Pyridoxolactone

Names: pyridoxal 4-dehydrogenase
EC numbers: 1.1.1.107 (pyridoxal 4-dehydrogenase)
Source identifiers: SABIO-RK 7999
MetaNetX MNXR133612
